GHITM: innate immunity interactions
Curated in InnateDB. Organism: Homo sapiens.

- Complex of 11 interactors (physical association). anti tag coimmunoprecipitation, epithelial cell, embryonic kidney cell line, PMID 21903422